Pathway figure: Interplay between the Hippo, Wnt and ARF/p53 signaling pathways in development and tumorigenesis
Paper: Non-Canonical Functions of the ARF Tumor Suppressor in Development and Tumorigenesis. Nefeli Lagopati, et al. Biomolecules. 2021 Jan;11(1):86. PMC7827855, F1
Text mining of the figure suggests these Homo sapiens genes: ATM, MST1, MDM2, APC, LATS1, LATS2, FOXM1

Caption: Interplay between the Hippo, Wnt and ARF/p53 signaling pathways in development and tumorigenesis. The Hippo pathway scaffold RASSF1A is activated by ATM-mediated phosphorylation [,]. Although ATM inhibits ARF [], both RASSF1A and ARF prevent MDM2-mediated p53 degradation. RASSF1A activation results in the formation of stable YAP–p73 transcriptional complexes, which drive stem cell differentiation and apoptosis [,]. In the absence of RASSF1A, YAP–TEAD complexes drive cellular proliferation via transcription of genes, such as FOXM1. FOXM1 is inhibited by ARF []. ARF also suppresses Wnt signaling [,], which upon activation destabilizes the β-catenin destruction complex, resulting in β-catenin nuclear translocation and TCF/LEF-mediated transcription of oncogenes, such as TBX3. TBX3 inhibits ARF to promote oncogenic proliferation [].
